Caption: GO pathway to analyze polymorphic biological processes via GO codes from Blast2GO. GO terms ranged from 35,822 to 1471.06 and the number of associated transcripts ranging from 365 to 428 sequences. Main GO terms related to carbohydrate and energy metabolism (GO:0044237 and GO:0044238) and cysteine and methionine synthesis (GO:0008152 and GO:0009987). We also explored the enzyme codes of the 52 KEEG pathways associated with all polymorphic transcripts (, extended in ). Of the KEEG pathways, 25% were related to carbohydrate metabolism, 19.23% of the KEEG pathways were related to amino acid metabolism, 11.54% of the KEEG pathways were related to energy metabolism and the other pathways were associated with less than 10% of the target queries. Main pathways of carbohydrate/amino acid synthesis were linked to glycolysis/gluconeogenesis (), and cysteine/methionine metabolism () [].
Paper: Whole Transcriptome Sequencing Unveils the Genomic Determinants of Putative Somaclonal Variation in Mint (Mentha L.). Felipe López-Hernández, et al. Int J Mol Sci. 2022 May;23(10):5291. PMC9141282, F2
Pathway figure: Whole Transcriptome Sequencing Unveils the Genomic Determinants of Putative Somaclonal Variation in Mint (Mentha L.)
